ZNF135 (zinc finger protein 135)
Homo sapiens, CollecTRI

Content: signed transcription factor to target gene interactions collected from curated and text-mined resources

Targets with no sign in the literature, counted as activated by default (2):
- CADM1 (cell adhesion molecule 1): ExTRI; PMID 12925956
- CDKN2A (cyclin dependent kinase inhibitor 2A): HTRI; PMID 19340300
